Drug: Triclosan (USP/INN)
KEGG drug D06226
Also called: Stri-Dex cleansing bar (TN)

[Properties]
- Formula: C12H7Cl3O2
- Exact mass: 287.9512
- Mol weight: 289.54

[Efficacy]
- Disinfectant

[Classification]
- Anatomical Therapeutic Chemical (ATC) classification > D DERMATOLOGICALS > D08 ANTISEPTICS AND DISINFECTANTS > D08A ANTISEPTICS AND DISINFECTANTS > D08AE Phenol and derivatives > D08AE04 Triclosan
- Anatomical Therapeutic Chemical (ATC) classification > D DERMATOLOGICALS > D09 MEDICATED DRESSINGS > D09A MEDICATED DRESSINGS > D09AA Medicated dressings with antiinfectives > D09AA06 Triclosan
- Rx-to-OTC switch list in the USA [br08315.html]

[Comment]
- Component of Colgatetotal (TN)
- Same as: C12059
- ATC code: D08AE04 D09AA06

[Cross-references]
- CAS: 3380-34-5
- PubChem: 47207884
- PDB-CCD: TCL[PDBj]
- LigandBox: D06226
- NIKKAJI: J7.727E
